Possible Homo sapiens genes, matched automatically to the figure's text: NSD1, AHSP, BAZ1A, LCOR, INPP4B, TMOD1, TNFSF11, SHANK3, CYP19A1, CLEC11A, CYP3A5, ABCB1, CLEC4A, TNFRSF11B, STAB2, PACSIN2, UNC119, ACKR2, IAPP, ABCG1, CYP2A6, HNF1B, FOXA2

Caption: Gene–gene networks generated by pathway analysis from the 17-gene set. The main associated functions of networks are (A) connective-tissue development and function, skeletal- and muscular-system development and function, and tissue development and (B) lipid metabolism, small-molecule biochemistry, and vitamin and mineral metabolism. Genes identified from the literature are shaded. Solid lines represent direct interactions. Dashed lines represent indirect interactions. The Ingenuity® Pathway Analysis networks legend can be found at http://qiagen.force.com/KnowledgeBase/articles/Basic_Technical_Q_A/Legend
Paper: Genetic Underpinnings of Musculoskeletal Pain During Treatment With Aromatase Inhibitors for Breast Cancer: A Biological Pathway Analysis. Yehui Zhu, et al. Biol Res Nurs. 2020 Apr;22(2):263-276. PMC7273800, Figure 3
Pathway figure: Gene–gene networks generated by pathway analysis from the 17-gene set
